Left side:
- L-alanine [L-alanine zwitterion] (inside): CHEBI:57972; formula C3H7NO2, charge 0; SMILES C[C@H]([NH3+])C(=O)[O-]
- H(+) [hydron] (inside): CHEBI:15378; formula H, charge 1; SMILES [H+]
Right side:
- L-alanine [L-alanine zwitterion] (outside): CHEBI:57972; formula C3H7NO2, charge 0; SMILES C[C@H]([NH3+])C(=O)[O-]
- H(+) [hydron] (outside): CHEBI:15378; formula H, charge 1; SMILES [H+]
Reaction SMILES (left to right): C[C@H]([NH3+])C(=O)[O-].[H+]>>C[C@H]([NH3+])C(=O)[O-].[H+]
Status: approved, transport across a membrane, chemically balanced.

Enzymes curated in Swiss-Prot (13 proteins, 5 organisms):
- Arabidopsis thaliana (Mouse-ear cress): AAP2, Amino acid permease 2 (Q38967; physiological direction right-to-left; experimental; PMID:7608199); AAP3, Amino acid permease 3 (Q39134; physiological direction right-to-left; experimental; PMID:7608199); AAP1, Amino acid permease 1 (Q42400; physiological direction right-to-left; experimental; PMID:7608199, PMID:8567681); AAP5, Amino acid permease 5 (Q8GUM3; physiological direction right-to-left; experimental; PMID:7608199, PMID:9148914); AAP4, Amino acid permease 4 (Q9FN04; physiological direction right-to-left; experimental; PMID:7608199); CAT6, Cationic amino acid transporter 6 (Q9LZ20; physiological direction right-to-left; curator inference; PMID:17052324)
- Homo sapiens (Human): SLC36A2, Proton-coupled amino acid transporter 2 (Q495M3; by similarity); SLC36A1, Proton-coupled amino acid transporter 1 (Q7Z2H8; experimental; PMID:12527723, PMID:12809675)
- Mus musculus (Mouse): Slc36a2, Proton-coupled amino acid transporter 2 (Q8BHK3; experimental; PMID:11959859, PMID:15291811); Slc36a1, Proton-coupled amino acid transporter 1 (Q8K4D3; experimental; PMID:11959859)
- Rattus norvegicus (Rat): Slc36a2, Proton-coupled amino acid transporter 2 (Q8K415; experimental; PMID:12727219, PMID:15644866); Slc36a1, Proton-coupled amino acid transporter 1 (Q924A5; experimental; PMID:12598615)
- Escherichia coli (strain K12): cycA, D-serine/D-alanine/glycine transporter (P0AAE0; physiological direction right-to-left; curator inference; PMID:4574696)

Literature: PMID:8567681, PMID:12893527, PMID:15291811, PMID:9148914, PMID:11959859, PMID:12148530

These participants make up RHEA:29443: L-alanine(in) + H(+)(in) = L-alanine(out) + H(+)(out)
Cross-references: Reactome R-HSA-375417.3; EcoCyc RXN0-5202; MetaCyc RXN0-5202
